EC 1.13.11.47: 3-hydroxy-4-oxoquinoline 2,4-dioxygenase

Other names: (1H)-3-hydroxy-4-oxoquinoline 2,4-dioxygenase; 3-hydroxy-4(1H)-one, 2,4-dioxygenase; 3-hydroxy-4-oxo-1,4-dihydroquinoline 2,4-dioxygenase; quinoline-3,4-diol 2,4-dioxygenase
Class: Oxidoreductases (EC 1.-.-.-) > Acting on single donors with incorporation of molecular oxygen (oxygenases). The oxygen incorporated need not be derived from O2 (EC 1.13.-.-) > With incorporation of two atoms of oxygen (EC 1.13.11.-)
Reaction catalysed:
- 3-hydroxy-1H-quinolin-4-one + O2 = N-formylanthranilate + CO + H(+)
Rhea reactions: 3-hydroxy-1H-quinolin-4-one + O2 = N-formylanthranilate + CO + H(+) (RHEA:17949)
Comments:
- Does not contain a metal center or organic cofactor.
- Fission of two C-C bonds: 2,4-dioxygenolytic cleavage with concomitant release of carbon monoxide.
- The enzyme from Pseudomonas putida is highly specific for this substrate.
- Formerly EC 1.12.99.5 and EC 1.13.99.5.

Swiss-Prot proteins (1 in 1 organisms):
- Pseudomonas putida (Arthrobacter siderocapsulatus): qdo (O33472)
